ModelSEED biochemistry: reactions without an EC number (Primary Database) (part 97 of 108)

21104 reactions.

NADPH + O2 + H+ + a tetraketide-[naphthomycin PKS] <=> H2O + NADP + a 7-(3-amino-2,5-dihydroxyphenyl)-7-hydroxy-2,6-dimethyl-3,5-dioxoheptanoyl-[naphthomycin PKS]
  unnamed reaction, rxn58108; MetaCyc RXN-20307
NADPH + O2 + H+ + a tetraketide-[streptovaricin PKS] <=> H2O + NADP + 7-(3-amino-2,5-dihydroxyphenyl)-7-hydroxy-2,6-dimethyl-3,5-dioxoheptanoyl-[streptovaricin PKS]
  unnamed reaction, rxn58109; MetaCyc RXN-20270
H+ + Guaiacol + a [Co(I) methoxylated-aromatic-compound-specific corrinoid protein] <=> Catechol + a [methyl-Co(III) methoxylated-aromatic-compound-specific corrinoid protein]
  unnamed reaction, rxn58110; MetaCyc RXN-22567; not balanced as written (MI:-:-1)
ATP + CoA + 8-phenyloctanoate <=> PPi + AMP + 8-phenyloctanoyl-CoA
  unnamed reaction, rxn58111; dG'0 -3.2 +/- 1.6 kcal/mol (dGPredictor); MetaCyc RXN-20888
S-Adenosyl-L-methionine + Red-Thioredoxin + an arsenite-[arsenite methyltransferase] <=> S-Adenosyl-homocysteine + Ox-Thioredoxin + a methylarsenite-[arsenite methyltransferase]
  unnamed reaction, rxn58112; MetaCyc RXN-22333
Acetyl-CoA + sucrose-3-(2-methyl)butyryl-4-isovaleroyl-3'-isovalerate <=> CoA + sucrose-2-acetyl-3-(2-methyl)butyryl-4-isovaleroyl-3'-isovalerate
  sucrose-3-(2-methyl)butanoyll-4-isovaleroyl-3'-isovaleroyl-2-acetyltransferase, rxn58113; dG'0 1.7 +/- 0.6 kcal/mol (eQuilibrator); MetaCyc RXN18C3-36
BCCP-monomers + bio-5'-AMP <=> AMP + 2 H+ + Biotinylated-MadF-Proteins
  unnamed reaction, rxn58114; MetaCyc RXN-22002
a (3R)-3-hydroxyicosanoyl-[acp domain within a fatty acid synthase] <=> H2O + a (2E)-icos-2-enoyl-[acp domain within a fatty acid synthase]
  unnamed reaction, rxn58115; MetaCyc RXN-21721
H+ + Prephenate + 16S-rRNA-cytidine1402 + Acceptor <=> CO2 + Phenylpyruvate + Donor-H2 + a 5-hydroxycytosine2501 in 23S rRNA
  unnamed reaction, rxn58116; MetaCyc RXN-21990; not balanced as written (CPDFORMERROR)
NADP + a (3R)-3-hydroxy-12-methyltridecanoyl-[acp] <=> NADPH + H+ + a 12-methyl-3-oxotridecanoyl-[acp]
  unnamed reaction, rxn58117; MetaCyc RXN-21696
H2O + a palmitoyl-[acp domain within a fatty acid synthase] <=> H+ + Palmitate + a holo-[acyl carrier protein] domain within a fatty acid synthase
  unnamed reaction, rxn58118; MetaCyc RXN66-643
Malonyl-acyl-carrierprotein- + a 5-methylhexanoyl-[acp] <=> CO2 + ACP + a 6-methyl-3-oxoheptanoyl-[acp]
  unnamed reaction, rxn58119; MetaCyc RXN-21680
L-Tryptophan + anthraniloyl-[AnaPS NRPS] <=> H2O + (R)-benzodiazepine dione + an [aryl-carrier-protein] domain within AnaPS NRPS
  unnamed reaction, rxn58120; MetaCyc RXN-23391
NADP + a (3R)-3-hydroxydecanoyl-[acp domain within a fatty acid synthase] <=> NADPH + H+ + a 3-oxodecanoyl-[acp domain within a fatty acid synthase]
  unnamed reaction, rxn58121; MetaCyc RXN66-627
ATP + an alpha-Hep-(1->3)-alpha-Hep-(1->5)-[alpha-Kdo-(2->4)]-alpha-Kdo-(2->6)-[lipid A] <=> ADP + H+ + an alpha-Hep-(1->3)-4-O-phospho-alpha-Hep-(1->5)-[alpha-Kdo-(2->4)]-alpha-Kdo-(2->6)-[lipid A]
  unnamed reaction, rxn58122; MetaCyc RXN-22478
NADP + an 11-methyldodecanoyl-[acp] <=> NADPH + H+ + a (2E)-11-methyldodec-2-enoyl-[acp]
  unnamed reaction, rxn58123; MetaCyc RXN-21663
(2,3-Dihydroxybenzoyl)adenylate + a holo-[MxcF aryl-carrier protein] <=> AMP + H+
  unnamed reaction, rxn58124; MetaCyc RXN-23310; not balanced as written (MI:C:-21/H:-30/N:-3/O:-11/P:-1/R:-2/S:-1)
H+ + Charged-GLT-tRNAs + Proteins-L-Threonines <=> GLT-tRNAs + a [protein]-3-O-(L-glutamyl)-L-threonine
  unnamed reaction, rxn58125; MetaCyc RXN-22990
Peptidyl-Carrier-Protein-L-proline + Trp-Tryptophanyl-Carrier-Proteins <=> 2 H+ + 2 ACP + Brevianamide F
  unnamed reaction, rxn58126; MetaCyc RXN-15642; not balanced as written (MI:C:-6/H:-8/N:-2/O:-2/R:-2|CI:-4)
NAD + a 5-methylhexanoyl-[acp] <=> NADH + H+ + a (2E)-5-methylhex-2-enoyl-[acp]
  unnamed reaction, rxn58127; MetaCyc RXN-21647
ACP + a (2E)-unsaturated fatty acyl-adenylate <=> AMP + H+
  unnamed reaction, rxn58128; MetaCyc RXN-23244; not balanced as written (MI:C:-14/H:-23/N:-2/O:-8/P:-1/R:-2/S:-1|CI:2)
H2O + Plant-Arabinogalactans-I <=> 2 (1->4)-beta-D-galactotetraose
  unnamed reaction, rxn58129; MetaCyc 3.2.1.89-RXN; not balanced as written (MI:C:9/H:18/O:8/R:-2)
Myristoyl-ACPs + 4-O-phospho-alpha-Kdo-(2->6)-lipid IVA (Vibrio cholerae serogroup O1 El Tor) <=> ACP + C14:0--phospho-alpha-Kdo-(2->6)-lipid IVA (Vibrio cholerae serogroup O1 El Tor)
  unnamed reaction, rxn58130; MetaCyc RXN2G6Z-4
(3R)-3-hydroxyhexatriacontanoyl-CoA <=> H2O + trans-hexatriaconta-2-enoyl-CoA
  unnamed reaction, rxn58131; dG'0 0.6 +/- 0.4 kcal/mol (eQuilibrator); MetaCyc RXN-20350
NADP + a (3R,12S)-3-hydroxy-12-methyltetradecanoyl-[acp] <=> NADPH + H+ + a (12S)-12-methyl-3-oxotetradecanoyl-[acp]
  unnamed reaction, rxn58132; MetaCyc RXN-21631
3-formamidosalicyl-[AntG acyl-carrier protein] + an L-threonyl-[AntC non-ribosomal peptide synthase] <=> H+ + a holo [AntG acyl-carrier protein] + antimycin intermediate 1-[AntC non-ribosomal peptide synthase]
  unnamed reaction, rxn58133; MetaCyc RXN-23200
UDP-glucose + 4-hydroxy-3-(hydroxymethyl)-2-butenenitrile <=> UDP + H+ + sutherlandin
  unnamed reaction, rxn58134; dG'0 -3.0 +/- 0.6 kcal/mol (eQuilibrator); MetaCyc RXN-20866
NADP + a (4S,3R)-3-hydroxy-4-methylhexanoyl-[acp] <=> NADPH + H+ + a (4S)-4-methyl-3-oxohhexanoyl-[acp]
  unnamed reaction, rxn58135; MetaCyc RXN-21614
NADPH + 2 H+ + D-methylmalonyl-CoA + 5-hydroxy-heptanoyl-[SpnB polyketide synthase] + a holo [SpnC polyketide synthase] <=> NADP + CoA + CO2 + (2S)-3,7-dihydroxy-2-methylnonanoyl-[SpnC polyketide synthase] + a holo [SpnB polyketide synthase]
  unnamed reaction, rxn58136; MetaCyc RXN-23106
NAD + Solanidine <=> NADH + H+ + solanid-4-en-3-one
  unnamed reaction, rxn58137; dG'0 2.2 +/- 0.4 kcal/mol (eQuilibrator); MetaCyc RXN18C3-239
L-Cysteine-Desulfurases + cytidylyl molybdenum cofactor (sulfo-dioxo) + CoxE-[CoxF-Cu+] <=> cytidylyl copper-molybdenum cofactor + a CoxE protein + a CoxF protein
  unnamed reaction, rxn58138; MetaCyc RXN-21554; not balanced as written (CPDFORMERROR)
Taurine + Ursodeoxycholoyl-CoA <=> CoA + H+ + Tauroursodeoxycholic acid
  unnamed reaction, rxn58139; dG'0 -5.8 +/- 0.6 kcal/mol (eQuilibrator); MetaCyc RXN-21376
2,3-dihydroxy-3-methylbutanoyl-[PCP1 domain within HctF NRPS] + hectochlorin intermediate-[HctE NRPS] <=> a holo PCP2 domain within [HctE NRPS] + hectochlorin intermediate-[HctF NRPS] 1
  unnamed reaction, rxn58140; MetaCyc RXN-23067
O2 + 5alpha-Pregnane-3,20-dione + Reduced flavin <=> H2O + H+ + Flavin + 5alpha-pregnan-17alpha-3,20-dione-17-ol
  unnamed reaction, rxn58141; MetaCyc RXN-21974
NADPH + S-Adenosyl-L-methionine + H+ + Malonyl-CoA + curacin intermediate-[CurI pks] + a holo acp domain within [CurJ pks] <=> 2 H2O + NADP + CoA + CO2 + S-Adenosyl-homocysteine + curacin intermediate-[CurJ pks] + a holo acp domain within [CurI pks]
  unnamed reaction, rxn58142; MetaCyc RXN-23050
H+ + myristoyl-D-asparaginyl-butan-2-aminyl-malonyl-1-aminocyclopropane-1-carboxyl-acetate + myristoyl-D-asparaginyl-butan-2-aminyl-malonyl-1-aminocyclopropane-1-carboxyl-acetyl-aminomethyl-1,3-thiazole-4-carboxy-2-(aminomethyl)-1,3-thiazole-4-carboxyl-glycyl-[ClbO polyketide synthase] <=> CO2 + precolibactin 1491 + a holo [ClbO polyketide synthase]
  unnamed reaction, rxn58143; MetaCyc RXN-21131
NADPH + 2 H+ + Malonyl-CoA + a holo acp domain within [CurG pks] + a 2-[(1R,2S)-2-methylcyclopropyl]-4,5-dihydro-1,3-thiazole-4-carboxyl--[L-cysteinyl-carrier protein] <=> NADP + CoA + CO2 + ACP + curacin intermediate-[CurG pks]
  unnamed reaction, rxn58144; MetaCyc RXN-23047; not balanced as written (MI:C:-3/H:-4/N:-1/O:-1/R:-1|CI:-2)
H+ + Malonyl-CoA + myristoyl-D-asparaginyl-butan-2-aminyl-acetyl-[ClbB polyketide synthase] + a holo [ClbC polyketide synthase] <=> CoA + CO2 + a holo [ClbB polyketide synthase]
  unnamed reaction, rxn58145; MetaCyc RXN-21114; not balanced as written (MI:C:-39/H:-69/N:-6/O:-13/P:-1/R:-2/S:-1)
H2O + a peptide with an internal L-arginine <=> N-Terminal amino acid + Protein-C-terminal-L-Arginine
  unnamed reaction, rxn58146; MetaCyc RXN-22980
ATP + heptosyl-heptosyl-kdo2-lipidA <=> ADP + H+ + alpha-Hep-(1->3)-4-O-phospho-alpha-Hep-(1->5)-[alpha-Kdo-(2->4)]-alpha-Kdo-(2->6)-lipid A (E. coli)
  unnamed reaction, rxn58147; dG'0 -5.7 +/- 0.4 kcal/mol (eQuilibrator); MetaCyc RXN-22461
CMP-N-acetylneuraminate + a [protein with EGF-like domain]-3-O-[beta-D-galactosyl-(1->4)-N-acteyl-beta-D-glucosaminyl-(1->3)-alpha-L-fucosyl]-(L-serine/L-threonine) <=> CMP + H+ + a [protein with EGF-like domain]-3-O-[N-acetyl-alpha-neuraminyl-(2->6)-beta-D-galactosyl-(1->4)-N-acteyl-beta-D-glucosaminyl-(1->3)-alpha-L-fucosyl]-(L-serine/L-threonine)
  unnamed reaction, rxn58148; MetaCyc RXN-22967
H+ + BET + a [Co(I) glycine betaine-specific corrinoid protein] <=> Dimethylglycine + a [methyl-Co(III) glycine betaine-specific corrinoid protein]
  unnamed reaction, rxn58149; MetaCyc RXN-21056; not balanced as written (MI:-:-1)
2 NADPH + an L-lysyl-[L-lysyl-carrier protein] + 2 a (3R)-3-isocyanyl-fatty acyl-[acp] <=> 2 NADP + 2 ACP + an isonitrile lipopeptide + a holo-[L-lysyl-carrier protein]
  unnamed reaction, rxn58150; MetaCyc RXN-22681; not balanced as written (MI:C:-6/H:-6/N:-2/O:-2/R:-2|CI:-2)
NADPH + O2 + H+ + Palmitoyl-CoA => 2 H2O + NADP + 16:1-delta9-CoA
  unnamed reaction, rxn58151; MetaCyc RXN-20780
H2 + [NiFe]-hydrogenase Ni-SIa state <=> 2 H+ + [NiFe]-hydrogenase Ni-R state
  unnamed reaction, rxn58152; MetaCyc RXN-22653; not balanced as written (CI:1)
O2 + 2-Oxoglutarate + alpha-Kdo-(2->4)-alpha-Kdo-(2->6)-lipid A form C (P. putida) => CO2 + Succinate + alpha-Kdo-(2->4)-alpha-Kdo-(2->6)-lipid A form A (P. putida)
  LpxO, rxn58153; MetaCyc RXN-20795
NADPH + O2 + H+ + a (3S)-3-hydroxy-4-[(4R,6S)-4-hydroxy-6-({2-[(2R,5R,6R)-2-hydroxy-5,6-dimethyl-4-methylideneoxan-2-yl]acetamido}methyl)-3,3-dimethyloxan-2-yl]butanoyl-[PedF polyketide synthase] <=> NADP + CO2 + pederin precursor + a holo [PedF polyketide synthase]
  unnamed reaction, rxn58154; MetaCyc RXN-20489
H2O + an acetyl-[BryU acyl-carrier protein] + a (5S,6E,11E,13S,15R,16R)-5,13,15,16-tetrahydroxy-11-(2-methoxy-2-oxoethylidene)-8,8-dimethyl-3,9-dioxoheptadec-6-enoyl-[BryB polyketide synthase] <=> H+ + a (6E,11E,13S,15R,16R)-3-acetyl-3,5,13,15,16-pentahydroxy-11-(2-methoxy-2-oxoethylidene)-8,8-dimethyl-9-oxoheptadec-6-enoyl-[BryB polyketide synthase] + a holo [BryU acyl-carrier protein]
  unnamed reaction, rxn58155; MetaCyc RXN-20469
2-Methylbutyryl-CoA + sucrose-2-(2-methyl)butyryl-4-(2-methyl)butyryl-3-(6-methyl)heptanoate <=> CoA + sucrose-2-(2-methyl)butyryl-4-(2-methyl)butyryl-3-(6-methyl)heptanoyl-6-(2-methyl)butyrate
  unnamed reaction, rxn58156; dG'0 -1.3 +/- 0.6 kcal/mol (eQuilibrator); MetaCyc RXN18C3-114
9 NADPH + 17 H+ + 6 Malonyl-CoA + 2 D-methylmalonyl-CoA + 3-amino-5-hydroxybenzoyl-[ansatrienin PKS] <=> 5 H2O + 9 NADP + 8 CoA + 8 CO2 + nonaketide-[ansatrienin PKS]
  unnamed reaction, rxn58157; MetaCyc RXN-20327
NADH + O2 + 2 H+ + Aniline => NAD + NH3 + Catechol
  unnamed reaction, rxn58158; MetaCyc RXN-21357
H+ + a tetradecaketide-[naphthomycin-PKS] <=> Polyketide-ACP-Proteins + pronaphthomycin
  unnamed reaction, rxn58159; MetaCyc RXN-20304
2 H+ + 2 NO + 2 a reduced flavorubredoxin <=> H2O + Nitrous oxide + 2 an oxidized flavorubredoxin
  unnamed reaction, rxn58160; MetaCyc RXN0-2721
O2 + 2 H+ + 2 Reduced-ferredoxins + streptovaricin C <=> H2O + 2 Oxidized-ferredoxins + streptovaricin G
  unnamed reaction, rxn58161; MetaCyc RXN-20266
UDP-GalNAc + beta-D-Man-(1->4)-beta-D-Glc-(1->3)-alpha-D-GalNAc-PP-Und <=> UDP + H+ + alpha-D-GalNAc-(1->3)-beta-D-Man-(1->4)-beta-D-Glc-(1->3)-alpha-D-GalNAc-PP-Und
  unnamed reaction, rxn58162; dG'0 -2.1 +/- 0.5 kcal/mol (eQuilibrator); MetaCyc RXN-21958
O2 + Reduced flavin + indole-3-carbonyl nitrile <=> H2O + H+ + Flavin + 4-hydroxy-indole-3-carbonyl nitrile
  unnamed reaction, rxn58163; MetaCyc RXN-20040
H+ + 2-methoxybenzoate + a [Co(I) methoxylated-aromatic-compound-specific corrinoid protein] <=> SALC + a [methyl-Co(III) methoxylated-aromatic-compound-specific corrinoid protein]
  unnamed reaction, rxn58164; MetaCyc RXN-22562; not balanced as written (MI:-:-1)
Cytochromes-C-Reduced + Oxidized-Azurins <=> Cytochromes-C-Oxidized + Reduced-Azurins
  unnamed reaction, rxn58165; MetaCyc RXN-22434; not balanced as written (CI:1)
NADPH + 4 H+ + Malonyl-CoA + 2 D-methylmalonyl-CoA + 3-amino-5-hydroxybenzoyl-[rifamycin PKS] <=> NADP + 3 CoA + 3 CO2 + Rifamycin-Tetraketide-Acps
  unnamed reaction, rxn58166; MetaCyc RXN-9594
H2O + 2-amino-delta2-thiazoline-4-carboxylate => H+ + N-carbamoyl-L-cysteine
  unnamed reaction, rxn58167; MetaCyc RXN-22428
2 H2O + 2 H+ + a methylarsenite-[arsenite methyltransferase] <=> Methylarsonite + an [arsenite methyltransferase]
  unnamed reaction, rxn58168; MetaCyc RXN-22329
O2 + H+ + Cl- + FADH2 + (+)-premalbrancheamide => 2 H2O + FAD + (+)-isomalbrancheamide B
  unnamed reaction, rxn58169; MetaCyc RXN-22946
H2O + Medium-Chain-Acyl-ACPs <=> H+ + ACP + Medium-chain-fatty-acids
  unnamed reaction, rxn58170; MetaCyc RXN-21818; not balanced as written (MI:C:-3/H:-4/N:-1/O:-1/R:-1|CI:-2)
CoA + a dodecanoyl-[acp domain within a fatty acid synthase] <=> Lauroyl-CoA + a holo-[acyl carrier protein] domain within a fatty acid synthase
  unnamed reaction, rxn58171; MetaCyc RXN-21717
CoA + 25-acetylchaxamycin C => Acetyl-CoA + chaxamycin C
  unnamed reaction, rxn58172; MetaCyc RXN-20296
O2 + Docosahexaenoic acid + Donor-H2 <=> H2O + Acceptor + 20-HDoHE
  unnamed reaction, rxn58173; MetaCyc RXN-23511; not balanced as written (CPDFORMERROR)
H2O + succinamide-pyoverdine I => NH3 + succinate-pyoverdine I
  unnamed reaction, rxn58174; dG'0 -1.2 +/- 0.6 kcal/mol (eQuilibrator); MetaCyc RXN-20773
NAD + an 10-methylundecanoyl-[acp] <=> NADH + H+ + a (2E)-10-methylundec-2-enoyl-[acp]
  unnamed reaction, rxn58175; MetaCyc RXN-21693
NADP + a (3R)-3-hydroxyhexadecanoyl-[acp domain within a fatty acid synthase] <=> NADPH + H+ + a 3-oxohexadecanoyl-[acp domain within a fatty acid synthase]
  unnamed reaction, rxn58176; MetaCyc RXN66-640
a (3R)-3-hydroxy-4-methylpentanoyl-[acp] <=> H2O + a (2E)-4-methylpent-2-enoyl-[acp]
  unnamed reaction, rxn58177; MetaCyc RXN-21677
CoA + Phenylpyruvate + 2 Oxidized-ferredoxins <=> CO2 + H+ + Phenylacetyl-CoA + 2 Reduced-ferredoxins
  unnamed reaction, rxn58178; MetaCyc RXN-23387
a (3R)-3-hydroxyoctanoyl-[acp domain within a fatty acid synthase] <=> H2O + a (2E)-oct-2-enoyl-[acp domain within a fatty acid synthase]
  unnamed reaction, rxn58179; MetaCyc RXN66-624
NADP + a (3R)-3-hydroxy-11-methyldodecanoyl-[acp] <=> NADPH + H+ + a 11-methyl-3-oxododecanoyl-[acp]
  unnamed reaction, rxn58180; MetaCyc RXN-21660
NAD + 3-oxochol-4-en-24-oate <=> NADH + H+ + 3-oxochola-4,6-dien-24-oate
  unnamed reaction, rxn58181; MetaCyc RXN-21340
(L-alanyl)adenylate + a [SulM alanyl-carrier protein domain] <=> AMP + H+ + an L-alanyl-[SulM alanyl-carrier protein domain]
  unnamed reaction, rxn58182; MetaCyc RXN-23290
UDP-D-galactopyranose + beta-D-Gal-(1->3)-alpha-D-GalNAc-diphospho-ditrans,octacis-undecaprenol <=> UDP + H+ + alpha-D-Gal-(1->3)-beta-D-Gal-(1->3)-alpha-D-GalNAc-diphospho-ditrans,octacis-undecaprenol
  unnamed reaction, rxn58183; dG'0 -1.5 +/- 0.5 kcal/mol (eQuilibrator); MetaCyc RXN-21942
NADP + a (14S)-14-methylhexadecanoyl-[acp] <=> NADPH + H+ + a (2E,14S)-14-methylhexadec-2-enoyl-[acp]
  unnamed reaction, rxn58184; MetaCyc RXN-21644
(2S)-4-propylidenepyrrolidine-2-carboxy-adenylate + a holo SibD non-ribosomal peptide synthase <=> AMP + (2S)-4-propylidenepyrrolidine-2-carboxy-[SibD non-ribosomal peptide synthase]
  unnamed reaction, rxn58185; MetaCyc RXN-23234; not balanced as written (MI:-:-1/H:-1|CI:-1)
H+ + Stearoyl-[acyl-carrier protein] + alpha-Kdo-(2->4)-alpha-Kdo-(2->6)-lipid IVA (H. pylori) <=> ACP + alpha-Kdo-(2->4)-alpha-Kdo-(2->6)-(octadecanoyl)-lipid IVA (H. pylori)
  unnamed reaction, rxn58186; MetaCyc RXN2DNV-6; not balanced as written (CI:-1)
a (3R,10S)-3-hydroxy-10-methyldodecanoyl-[acp] <=> H2O + a (2E,10S)-10-methyldodec-2-enoyl-[acp]
  unnamed reaction, rxn58187; MetaCyc RXN-21627
H2O + Benzaldehyde + 2 Oxidized-ferredoxins <=> 3 H+ + Benzoate + 2 Reduced-ferredoxins
  unnamed reaction, rxn58188; MetaCyc RXN-23193
1,2-Ethanediol + 2 Cytochromes-C550-Ox <=> 2 H+ + Glycolaldehyde + 2 Cytochromes-C550-Red
  unnamed reaction, rxn58189; MetaCyc RXN1G01-41
H+ + H2S + Arsenate => H2O + sulfanylarsonate
  unnamed reaction, rxn58190; MetaCyc RXN-22407
H+ + Isovaleryl-CoA + Malonyl-acyl-carrierprotein- <=> CoA + CO2 + a 5-methyl-3-oxohexanoyl-[acp]
  unnamed reaction, rxn58191; MetaCyc RXN-21610; not balanced as written (MI:C:3/H:3/N:1/O:1/R:1|CI:1)
H+ + D-methylmalonyl-CoA + a holo [SpnA polyketide synthase] <=> CoA + CO2 + propanoyl-[SpnA polyketide synthase]
  unnamed reaction, rxn58192; MetaCyc RXN-23103
O2 + 2 H+ + 2 Reduced-ferredoxins + leinamycin E <=> H2O + 2 Oxidized-ferredoxins + leinamycin Z2
  unnamed reaction, rxn58193; MetaCyc RXN-22917
(2S,3S,5S,7S)-3,7-dihydroxy-2,5,8,8-tetramethylnonanoyl-[ACP domain within AprG PKS] + L-cysteinyl-[non-ribosomal peptide synthase AprH] <=> H2O + H+ + a holo ACP domain within [AprG PKS] + aparatoxin intermediate-[non-ribosomal peptide synthase AprH]
  unnamed reaction, rxn58195; MetaCyc RXN-23084
O2 + 2 H+ + 2 Reduced-ferredoxins + Rif5 intermediate 3 <=> 3 H2O + CO2 + Demethyl-desacetyl-rifamycin S + 2 Oxidized-ferredoxins
  unnamed reaction, rxn58196; MetaCyc RXN-20251
prostaglandin H3 => prostaglandin I3
  unnamed reaction, rxn58197; MetaCyc RXN-23490
O2 + 2 H+ + 2 Reduced-ferredoxins + 3-methyl-2-hydroxybutanoyl-[PCP1 domain within HctF NRPS] <=> H2O + 2 Oxidized-ferredoxins + 2,3-dihydroxy-3-methylbutanoyl-[PCP1 domain within HctF NRPS]
  unnamed reaction, rxn58198; MetaCyc RXN-23064
Malonyl-acyl-carrierprotein- + Arachidoyl-ACPs <=> CO2 + ACP + 3-oxo-behenoyl-ACPs
  unnamed reaction, rxn58199; MetaCyc RXN1G-445
NADP + myristoyl-D-asparaginyl-butan-2-aminyl-malonyl-1-aminocyclopropane-1-carboxyl-acetyl-aminomethyl-1,3-thiazole-4-carboxy-glycyl-[ClbK polyketide synthase] + L-cysteinyl-[ClbK polyketide synthase] <=> H2O + NADPH + 2 H+ + myristoyl-D-asparaginyl-butan-2-aminyl-malonyl-1-aminocyclopropane-1-carboxyl-acetyl-aminomethyl-1,3-thiazole-4-carboxy-2-(aminomethyl)-1,3-thiazole-4-carboxyl-[ClbK polyketide synthase] + a holo [ClbK polyketide synthase]
  unnamed reaction, rxn58200; MetaCyc RXN-21128
H+ + a 4-chloro-3-methylpent-2-enedioyl-ACPI domain within [CurA pks] <=> CO2 + a 4-chloro-3-methylbut-2-enoyl-ACPI domain within [CurA pks]
  unnamed reaction, rxn58201; MetaCyc RXN-23043
H2O + a mechlorethamine derived interstrand DNA crosslink <=> a mechlorethamine derived bis-guanyl compound + a DNA containing AP sites on opposing strands
  unnamed reaction, rxn58202; MetaCyc RXN0-7366; not balanced as written (MI:C:20/H:29/O:21/P:4/R:4|CI:-6)
Myristoyl-CoA + L-asparaginyl-[ClbN polyketide synthase] <=> CoA + H+
  unnamed reaction, rxn58203; MetaCyc RXN-21109; not balanced as written (MI:C:-32/H:-58/N:-5/O:-11/P:-1/R:-2/S:-1)
UDP-glucose + beta-D-Glc-(1->3)-alpha-D-Gal-PP-Und <=> UDP + H+ + beta-D-Glc-(1->4)-beta-D-Glc-(1->3)-alpha-D-Gal-diphosphoundecaprenol
  unnamed reaction, rxn58204; dG'0 -1.4 +/- 0.6 kcal/mol (eQuilibrator); MetaCyc RXN-21323
H+ + Red-Glutaredoxins + S-glutathionyl-thiarsahydroxy-[arsenate reductase] <=> H2O + S-arsorososulfanethiol-[arsenate reductase] + a [glutaredoxin]-glutathione disulfide
  unnamed reaction, rxn58205; MetaCyc RXN-21026
D-Hiv-D-Val-L-Lac-L-Val-[valyl-carrier protein] + a terminal thioesterase domain <=> a holo-[valyl-carrier protein] + D-Hiv-D-Val-L-Lac-L-Val-[thioesterase domain]
  unnamed reaction, rxn58206; MetaCyc RXN-22855
dTDP-rhamnose + alpha-L-Rha-(1->2)-alpha-L-Rha-(1->3)-alpha-D-GlcNAc-PP-Und <=> H+ + dTDP + alpha-L-Rha-(1->3)-alpha-L-Rha-(1->2)-alpha-L-Rha-(1->3)-alpha-D-GlcNAc-PP-Und
  unnamed reaction, rxn58207; dG'0 -4.0 +/- 0.7 kcal/mol (eQuilibrator); MetaCyc RXN-21926
2 ATP + 4 S-Adenosyl-L-methionine + 2 L-Cysteine + 2 HQA-D-Cys-Gly-NRPS + 2 (S-methyl-L-cysteinyl)adenylate <=> 2 PPi + 4 AMP + 10 H+ + 2 ACP + thiocoraline dithiol
  unnamed reaction, rxn58209; MetaCyc RXN-17173; not balanced as written (MI:C:-62/H:-89/N:-26/O:-22/R:-2/S:-4|CI:-5)
O2 + L-Leucine + Reduced flavin <=> H2O + 2 H+ + Flavin + N-hydroxy-L-leucine
  unnamed reaction, rxn58210; MetaCyc RXN-20907
Glycine + a (2E)-unsaturated fatty acyl-[acp] <=> an (R)-3-[(carboxylmethyl)amino]fatty acyl-[acp]
  unnamed reaction, rxn58211; MetaCyc RXN-22677
NADP + a (3R)-3-hydroxyoctadecanoyl-[acp domain within a fatty acid synthase] <=> NADPH + H+ + a 3-oxooctadecanoyl-[acp domain within a fatty acid synthase]
  unnamed reaction, rxn58212; MetaCyc RXN-20769
{[NiFe]-hydrogenase large subunit}-Fe(CO)(CN)2 + Ni-[HypA hydrogenase accessory protein] <=> [NiFe]-hydrogenase large subunit with unformed NiFe(CO)(CN)2 cofactor + a HypA hydrogenase accessory protein
  unnamed reaction, rxn58213; MetaCyc RXN-22650; not balanced as written (CPDFORMERROR)
H2O + myristoylated pyoverdine intermediate <=> Myristic acid + ferribactin
  unnamed reaction, rxn58214; dG'0 -3.2 +/- 0.6 kcal/mol (eQuilibrator); MetaCyc RXN-16727
H2O + LDL-receptor-O-phospho-L-serine <=> Phosphate + apo-ACP
  unnamed reaction, rxn58215; MetaCyc ACETYL-COA-CARBOXYLASE-PHOSPHATASE-RXN; not balanced as written (MI:C:-3/H:-5/N:-1/O:-1/R:-1|CI:-1)
O2 + Donor-H2 + (4-aminophenyl)arsonous acid <=> Arsenite + Acceptor + 4-aminocyclohexa-2,5-dien-1-one
  unnamed reaction, rxn58216; MetaCyc RXN-22371; not balanced as written (CPDFORMERROR)
ATP + Glycine + a holo [PedF polyketide synthase] + a 2-[(2R,5R,6R)-2-hydroxy-5,6-dimethyl-4-methylideneoxan-2-yl]acetyl-[PedI polyketide synthase] <=> PPi + AMP + H+ + a 2-{2-[(2R,5R,6R)-2-hydroxy-5,6-dimethyl-4-methylideneoxan-2-yl]acetamido}acetyl-[PedF polyketide synthase] + a holo [PedI polyketide synthase]
  unnamed reaction, rxn58217; MetaCyc RXN-20486
Malonyl-CoA + Naringin <=> CoA + 6"-O-malonylnaringin
  unnamed reaction, rxn58218; dG'0 0.6 +/- 0.6 kcal/mol (eQuilibrator); MetaCyc RXN-22899
S-Adenosyl-L-methionine + a 3-acetyl-(5R,7R,8R)-5,7,8-trihydroxynon-2-enoyl-[BryA polyketide synthase] <=> S-Adenosyl-homocysteine + a 3-methylacetyl-(5R,7R,8R)-5,7,8-trihydroxynon-2-enoyl-[BryA polyketide synthase]
  unnamed reaction, rxn58219; MetaCyc RXN-20466
UDP-xylose + a [protein with EGF-like domain]-3-O-(beta-D-glucosyl)-L-serine <=> UDP + H+ + Xyl-Glc-EGF-like-domain
  unnamed reaction, rxn58220; MetaCyc RXN-11242
H2O + (4S,6S,7R,8S)-7,10-dihydroxy-8-(hydroxymethyl)-2,5-diazatricyclo[7.4.0.04,6]trideca-1(9),10,12-triene-12-carboxy-[acp] <=> ACP + 9beta-mitosane core
  unnamed reaction, rxn58221; MetaCyc RXN-20321; not balanced as written (MI:C:-3/H:-5/N:-1/O:-1/R:-1|CI:-3)
ATP + BCCP-monomers + (R)-beta-lysine <=> PPi + AMP + H+ + a [elongation-Factor-P]-N6-(beta-lysyl)-L-lysine
  unnamed reaction, rxn58222; MetaCyc RXN0-6531
Cholesterol + (4Z,7Z,10Z,13Z,16Z,19Z)-Docosahexaenoyl-CoA <=> CoA + cholesteryl docosahexaenoate
  unnamed reaction, rxn58223; dG'0 0.2 +/- 0.6 kcal/mol (eQuilibrator); MetaCyc RXN-20226
NADPH + 4 H+ + Malonyl-CoA + 2 D-methylmalonyl-CoA + 3-amino-5-hydroxybenzoyl-[chaxamycin PKS] <=> NADP + 3 CoA + 3 CO2 + a tetraketide-[chaxamycin PKS]
  unnamed reaction, rxn58224; MetaCyc RXN-20290
O2 + Eicosapentaenoic acid => 15(S)-HpEPE
  unnamed reaction, rxn58225; MetaCyc RXN-23473
NADPH + O2 + H+ + Rifamycin-Tetraketide-Acps <=> H2O + NADP + 7-(3-amino-2,5-dihydroxyphenyl)-7-hydroxy-2,6-dimethyl-3,5-dioxoheptanoyl-[rifamycin PKS]
  unnamed reaction, rxn58226; MetaCyc RXN-20247
H2O + Fenamiphos => H+ + 3-methyl-4-(methylsulfanyl)phenol + ethoxy(isopropylamino)phosphinate
  unnamed reaction, rxn58227; MetaCyc RXN-20733
ATP + 8 NADPH + 2 S-Adenosyl-L-methionine + L-Serine + 12 H+ + 8 Malonyl-CoA => 6 H2O + 8 NADP + 8 CoA + 8 CO2 + PPi + AMP + 2 S-Adenosyl-homocysteine + Dieckmann product
  unnamed reaction, rxn58228; MetaCyc RXN-16692
O2 + Fraxetin + Reduced flavin <=> H2O + H+ + Flavin + sideretin (reduced form)
  unnamed reaction, rxn58229; MetaCyc RXN-20026
H2O + an N-acetyl-6-diazo-5-oxo-L-norleucyl-[6-diazo-5-oxo-L-norleucine-carrier protein] <=> Acetate + a 6-diazo-5-oxo-L-norleucyl-[6-diazo-5-oxo-L-norleucine-carrier protein]
  unnamed reaction, rxn58230; MetaCyc RXN-22522
O2 + Glutarate => CO2 + Succinate + (S)-2-Hydroxyglutarate
  unnamed reaction, rxn58231; dG'0 -297.2 +/- 1.1 kcal/mol (Group contribution); MetaCyc RXN0-7316; not balanced as written (MI:C:5/H:4/O:5|CI:-2)
D-3-Hydroxydodecanoyl-[acp] + UDP-2-acetamido-3-amino-2,3-dideoxy-alpha-D-glucopyranose <=> ACP + UDP-2-acetamido-2,3-dideoxy-3-{[(3R)-3-hydroxydodecanoyl]amino}-alpha-D-glucopyranose
  unnamed reaction, rxn58232; MetaCyc RXN-22426; not balanced as written (CI:-1)
H+ + 8-Amino-7-oxononanoate + NADH-P-OR-NOP + Protein-L-lysine <=> H2O + NAD-P-OR-NOP + N(6)-[(2S,3R)-2-amino-8-carboxyoctan-3-yl]-L-lysine residue
  unnamed reaction, rxn58233; MetaCyc RXN-21307
UDP-3-O-[(3R)-3-hydroxy-hexadecanoyl]-alpha-D-glucosamine + a (3R)-3-hydroxy-15-methylhexanoyl-[acp] <=> ACP + UDP-2-N-[(3R)-3-hydroxy-16-methylhexadecanoyl]-3-O-[(3R)-3-hydroxyhexadecanoyl]-alpha-D-glucosamine
  unnamed reaction, rxn58234; MetaCyc RXN-22245; not balanced as written (CI:-1)
UDP-glucose + beta-D-GlcNAc-(1->3)-beta-D-Gal-(1->3)-alpha-D-GalNAc-(1->3)-alpha-D-GlcNAc-PP-undecaprenol <=> UDP + H+ + alpha-D-Glc-(1->4)-[beta-D-GlcNAc-(1->3)]-beta-D-Gal-(1->3)-alpha-D-GalNAc-(1->3)-alpha-D-GlcNAc-PP-undecaprenol
  unnamed reaction, rxn58235; dG'0 -1.4 +/- 0.6 kcal/mol (eQuilibrator); MetaCyc RXN-21909
NADPH + 2 CO2 + H+ + 2 Reduced-ferredoxins <=> NADP + 2 Formate + 2 Oxidized-ferredoxins
  unnamed reaction, rxn58236; MetaCyc RXN-21796
H2O + a 12-methyltridecanoyl-[acp] <=> H+ + ACP + 12-methyltridecanoate
  unnamed reaction, rxn58237; MetaCyc RXN-21714; not balanced as written (MI:C:-3/H:-4/N:-1/O:-1/R:-1|CI:-2)
H2O + Tyrindoxyl sulfate => Sulfate + H+ + tyrindoxyl
  unnamed reaction, rxn58238; MetaCyc RXN-22343
Malonyl-acyl-carrierprotein- + an 8-methylnonanoyl-[acyl-carrier protein] <=> CO2 + ACP + a 1o-methyl-3-oxoundecanoyl-[acp]
  unnamed reaction, rxn58239; MetaCyc RXN-21690
a (3R)-3-hydroxytetradecanoyl-[acp domain within a fatty acid synthase] <=> H2O + a (2E)-tetradec-2-enoyl-[acp domain within a fatty acid synthase]
  unnamed reaction, rxn58240; MetaCyc RXN66-637
NADP + a 15-methylhexadecanoyl-[acp] <=> NADPH + H+ + a (2E)-15-methylhexadec-2-enoyl-[acp]
  unnamed reaction, rxn58241; MetaCyc RXN-21673
(1R,2R,4S)-Limonene-1,2-diol + a mycofactocinone <=> (1R,4S)-1-Hydroxy-2-oxolimonene + a mycofactocinol
  unnamed reaction, rxn58242; MetaCyc RXN-9411
Malonyl-acyl-carrierprotein- + (2S)-2-aminodecanoyl-[L-seryl-carrier protein ClbE] <=> CO2 + ACP + (4S)-4-amino-3-oxododecanoyl-[L-seryl-carrier protein ClbE]
  unnamed reaction, rxn58243; MetaCyc RXN-23366
NADP + a hexanoyl-[acp domain within a fatty acid synthase] <=> NADPH + H+ + a (2E)-hex-2-enoyl-[acp domain within a fatty acid synthase]
  unnamed reaction, rxn58244; MetaCyc RXN66-621
NAD + a 9-methyldecanoyl-[acyl-carrier protein] <=> NADH + H+ + a (2E)-9-methyldec-2-enoyl-[acp]
  unnamed reaction, rxn58245; MetaCyc RXN-21657
a L-2,3-diaminopropanoyl-[SulM L-2,3-diaminopropanoate-carrier protein domain] + a D-glutamyl-gamma-D-alanyl-[SulM alanyl-carrier protein domain] <=> a D-glutamyl-gamma-D-alanyl-L-2,3-diaminopropanoyl-[SulM L-2,3-diaminopropanoate-carrier protein domain] + a [SulM alanyl-carrier protein domain]
  unnamed reaction, rxn58246; MetaCyc RXN-23287
H2O + beta-Citryl-L-glutamate <=> L-Glutamate + Citrate
  unnamed reaction, rxn58247; MetaCyc RXN-20717
NADP + an (8S)-8-methyldecanoyl-[acyl-carrier protein] <=> NADPH + H+ + a (2E,8S)-8-methyldec-2-enoyl-[acp]
  unnamed reaction, rxn58248; MetaCyc RXN-21641
UDP-N-acetylglucosamine + a (3R)-3-hydroxydodecanoyl-[acp] <=> ACP + UDP-3-O-[(3R)-3-hydroxydodecanoyl]-N-acetyl-alpha-D-glucosamine
  unnamed reaction, rxn58249; MetaCyc RXN-23223; not balanced as written (MI:C:-3/H:-4/N:-1/O:-1/R:-1|CI:-2)
H+ + Palmitoyl-ACP + alpha-Kdo-(2->4)-alpha-Kdo-(2->6)-(palmitoyl)-lipid IVA (Brucella) <=> ACP + alpha-Kdo-(2->4)-alpha-Kdo-(2->6)-(palmitoyl)2-lipid IVA (Brucella)
  unnamed reaction, rxn58250; MetaCyc RXN2B4Q-57; not balanced as written (CI:-1)
H2O2 + L-Methionine => H2O + L-Methionine (S)-S-oxide
  unnamed reaction, rxn58251; MetaCyc RXN0-7187
NAD + an (8S)-8-methyldecanoyl-[acyl-carrier protein] <=> NADH + H+ + a (2E,8S)-8-methyldec-2-enoyl-[acp]
  unnamed reaction, rxn58252; MetaCyc RXN-21624
(L-prolyl)adenylate + a holo-[CloN5 prolyl-carrier protein] <=> AMP + H+
  unnamed reaction, rxn58253; MetaCyc RXN-23157; not balanced as written (MI:-:-1/C:-19/H:-33/N:-4/O:-9/P:-1/R:-2/S:-1)
NADPH + O2 + H+ + 71-hydroxychlorophyllide a2 <=> H2O + NADP + 71-dihydroxychlorophyllide a2
  unnamed reaction, rxn58254; MetaCyc RXN-21289
H2O + Butanal + 2 Oxidized-ferredoxins <=> 3 H+ + Butyrate + 2 Reduced-ferredoxins
  unnamed reaction, rxn58255; MetaCyc RXN-21605
apratoxin intermediate-[PCP domain within AprL NRPS] <=> apratoxin A + a holo-PCP domain within [AprL NRPS]
  unnamed reaction, rxn58256; MetaCyc RXN-23097
GDP-beta-L-fucose + beta-D-Gal-(1->3)-alpha-D-GlcNAc-diphospho-ditrans,octacis-undecaprenol <=> GDP + H+ + alpha-L-Fuc-(1->2)-beta-D-Gal-(1->3)-alpha-D-GlcNAc-PP-undecaprenol
  unnamed reaction, rxn58257; dG'0 -2.1 +/- 0.6 kcal/mol (eQuilibrator); MetaCyc RXN-21893
ETR-Quinols + a CcmE-[c-type cytochrome--CcmH disulfide] complex + a CcmG protein with reduced cysteine residues <=> Cytochromes-c + Semiquinones + a c-type cytochrome biogenesis protein CcmE + a CcmH-CcmG disulfide
  unnamed reaction, rxn58258; MetaCyc RXN-21424
H+ + (5S)-3-acetyl-6,6-dimethyl-5-hydroxy-hept-2-enoyl-[AprC acyl-carrier protein] <=> CO2 + (5S)-5-hydroxy-3,6,6-trimethylhept-2-enoyl-[AprC acyl-carrier protein]
  unnamed reaction, rxn58259; MetaCyc RXN-23080
Arsenite => H2O + oxoarsinite
  unnamed reaction, rxn58260; dG'0 -33.3 +/- 1.5 kcal/mol (dGPredictor); MetaCyc RXN-22312
11 ATP + L-Glutamate + L-Lysine + L-Arginine + 2 L-Serine + L-Tyrosine + 2 L-Threonine + Myristoyl-CoA + L-2,4-Diaminobutyrate + 2 N5-formyl-N5-hydroxy-L-ornithine => H2O + CoA + 11 PPi + 11 AMP + 12 H+ + myristoylated pyoverdine intermediate
  unnamed reaction, rxn58261; MetaCyc RXN-11126
O2 + Reduced flavin + 28-norcathasterone <=> H2O + H+ + Flavin + 28-norteasterone
  unnamed reaction, rxn58262; MetaCyc RXN-22865
S-Adenosyl-L-methionine + apo-ACP <=> L-Methionine + H+ + 5'-Deoxyadenosine + Protein-formylglycine
  unnamed reaction, rxn58264; MetaCyc RXN-20179; not balanced as written (MI:C:3/H:4/N:1/O:1/R:1)
O2 + 5-HETE + Donor-H2 <=> H2O + Acceptor + (5S,15S)-dihydroxy-(6E,8Z,11Z,13E)-eicosatetraenoate
  unnamed reaction, rxn58266; MetaCyc RXN-23434; not balanced as written (CPDFORMERROR)
O2 + 2 H+ + Capsanthin + 2 Reduced-ferredoxins <=> H2O + capsanthin-5,6-epoxide + 2 Oxidized-ferredoxins
  unnamed reaction, rxn58268; MetaCyc RXN-20700
ATP + L-Proline + a holo-PCP domain within [AprL NRPS] <=> PPi + AMP + L-prolyl-[PCP domain within AprLK NRPS]
  unnamed reaction, rxn58270; MetaCyc RXN-23095
GDP + H+ + a 5'-triphospho-AACA-[mRNA] <=> PPi
  unnamed reaction, rxn58271; MetaCyc RXN-15515; not balanced as written (MI:C:-49/H:-56/N:-23/O:-38/P:-7/R:-1|CI:7)
ETR-Quinones + a [reduced DsbA protein] <=> ETR-Quinols + an [oxidized DsbA protein]
  unnamed reaction, rxn58272; MetaCyc RXN-20159
ATP + L-Tyrosine + a holo-[L-tyrosyl-carrier protein] <=> PPi + AMP + an L-tyrosyl-[L-tyrosyl-carrier protein]
  unnamed reaction, rxn58273; MetaCyc RXN-23087
(L-lysyl)adenylate + a holo-[L-lysyl-carrier protein] <=> AMP + H+ + an L-lysyl-[L-lysyl-carrier protein]
  unnamed reaction, rxn58274; MetaCyc RXN-22680
UDP-glucose + MMFT-8 <=> UDP + H+ + MMFT-9
  unnamed reaction, rxn58275; dG'0 -1.4 +/- 0.6 kcal/mol (eQuilibrator); MetaCyc RXN-21260
3 S-Adenosyl-L-methionine + 3 Red-Thioredoxin + arsenic triglutathione <=> 3 S-Adenosyl-homocysteine + 3 GSH + 3 H+ + 3 Ox-Thioredoxin + trimethylarsine
  unnamed reaction, rxn58276; MetaCyc RXN-21028
ATP + D-Alanine + ACP <=> PPi + AMP + a D-alanyl-[D-alanyl carrier protein]
  unnamed reaction, rxn58277; MetaCyc RXN-18014; not balanced as written (MI:C:3/H:4/N:1/O:1/R:1|CI:2)
UDP-D-galacto-1,4-furanose + alpha-D-Gal-(1->3)-beta-D-ManNAc-(1->6)-beta-D-Galf-(1->3)-alpha-D-GlcNAc-PP-Und <=> UDP + H+ + alpha-D-Galf-(1->4)-alpha-D-Gal-(1->3)-beta-D-ManNAc-(1->6)-beta-D-Galf-(1->3)-alpha-D-GlcNAc-PP-Und
  unnamed reaction, rxn58278; dG'0 -2.1 +/- 0.5 kcal/mol (eQuilibrator); MetaCyc RXN-21878
ATP + L-Cysteine + a holo PCP2 domain within [HctE NRPS] <=> PPi + AMP + an L-cysteinyl-[PCP2 domain within HctE NRPS]
  unnamed reaction, rxn58279; MetaCyc RXN-23061
H2O + Glycine + a (2E)-unsaturated fatty acyl-[acp] <=> 2 H+ + ACP + a (3R)-3-[(carboxylmethyl)amino]fatty acid
  unnamed reaction, rxn58280; MetaCyc RXN-22672; not balanced as written (MI:C:-3/H:-3/N:-1/O:-1/R:-1|CI:-1)
(L-lysyl)adenylate + a holo-[MxcG non-ribosomal peptide synthase] <=> AMP + H+
  unnamed reaction, rxn58281; MetaCyc RXN-23308; not balanced as written (MI:C:-20/H:-40/N:-5/O:-9/P:-1/R:-2/S:-1|CI:-2)
ATP + S-Adenosyl-L-methionine + a holo-[S-adenosyl-L-methionyl-carrier protein] <=> PPi + AMP + an S-adenosyl-L-methionine-[ S-adenosyl-L-methionyl-carrier protein]
  unnamed reaction, rxn58282; MetaCyc RXN-22923
ATP + ACP + (3R)-3-isocyanylbutanoate <=> PPi + AMP
  unnamed reaction, rxn58283; MetaCyc RXN-22664; not balanced as written (MI:C:-16/H:-27/N:-3/O:-8/P:-1/R:-1/S:-1|CI:2)
ATP + AHBA + ACP <=> PPi + AMP
  unnamed reaction, rxn58284; MetaCyc RXN-20315; not balanced as written (MI:C:-18/H:-27/N:-3/O:-9/P:-1/R:-1/S:-1|CI:2)
H2O + ATP + GTP + p-his-tRNAS <=> 2 PPi + AMP + H+ + 5'-phospho-guanosine-ribonucleotide-[tRNAHis]
  unnamed reaction, rxn58285; MetaCyc RXN-12502